Data on one enzyme class from the literature (BRENDA)

Yu, H.N.; Song, E.K.; Yoo, S.M.; Lee, Y.R.; Han, M.K.; Yim, C.Y.; Kwak, J.Y.; Kim, J.S. Activation of NUDT5, an ADP-ribose pyrophosphatase, by nitric oxide-mediated ADP-ribosylation (2007), Biochem. Biophys. Res. Commun., 354, 764-768.
Organisms: Homo sapiens
Natural substrates and products: ATP + D-ribose 5-phosphate -> diphosphate + ADP-D-ribose
Activators (+): nitric oxide (nitric oxide stimulates nonenzymatic ADP-ribosylation of NUDT5 at cysteine residues using ADP-ribose and consequently activates its enzyme activity)
Inhibitors (-): N(G)-nitro-L-arginine methyl ester
Source tissue: J-774 cell; macrophage
Subunits: x * 40000, SDS-PAGE
Molecular weight: 40000 Da (x * 40000, SDS-PAGE)
Purification: Ni-NTA column chromatography

Wright, R.H.; Lioutas, A.; Le Dily, F.; Soronellas, D.; Pohl, A.; Bonet, J.; Nacht, A.S.; Samino, S.; Font-Mateu, J.; Vicent, G.P.; Wierer, M.; Trabado, M.A.; Schelhorn, C.; Carolis, C.; Macias, M.J.; Yanes, O.; Oliva, B.; Beato, M. ADP-ribose-derived nuclear ATP synthesis by NUDIX5 is required for chromatin remodeling (2016), Science, 352, 1221-1225.
Organisms: Homo sapiens
Natural substrates and products: diphosphate + ADP-D-ribose -> ATP + D-ribose 5-phosphate
Function: physiological function (ADP-ribose-derived nuclear ATP synthesis by NUDIX5 is required for chromatin remodeling)
Localisation: nucleus
Source tissue: breast adenocarcinoma cell

Page, B.D.G.; Valerie, N.C.K.; Wright, R.H.G.; Wallner, O.; Isaksson, R.; Carter, M.; Rudd, S.G.; Loseva, O.; Jemth, A.S.; Almloef, I.; Font-Mateu, J.; Llona-Minguez, S.; Baranczewski, P.; Jeppsson, F.; Homan, E.; Almqvist, H.; Axelsson, H.; Regmi, S.; Gustavsson, A.L.; Lundbaeck, T.; Scobie, M.; Stroemberg, K.; Stenamrk, P.; Beato, M.; Helleday, T. Targeted NUDT5 inhibitors block hormone signaling in breast cancer cells (2018), Nat. Commun., 9, 250 .
Organisms: Homo sapiens
Natural substrates and products: ATP + D-ribose 5-phosphate -> diphosphate + ADP-D-ribose
Substrates and products: 8-oxo-dGDP is a poor substrate for enzyme NUDT5 at physiological pH
Metals and ions: Mg2+ (required)
Inhibitors (-): 7-[[5-(3,4-dichlorophenyl)-1,3,4-oxadiazol-2-yl]methyl]-1,3,8-trimethyl-3,7-dihydro-1H-purine-2,6-dione; 7-[[5-(3,4-dichlorophenyl)-1,3,4-oxadiazol-2-yl]methyl]-1,3-dimethyl-3,7-dihydro-1H-purine-2,6-dione (slight inhibition); 7-[[5-(3,4-dichlorophenyl)-1,3,4-oxadiazol-2-yl]methyl]-1,3-dimethyl-8-(2-oxa-6-azaspiro[3.3]heptan-6-yl)-3,7-dihydro-1H-purine-2,6-dione; 7-[[5-(3,4-dichlorophenyl)-1,3,4-oxadiazol-2-yl]methyl]-1,3-dimethyl-8-(4-methylpiperazin-1-yl)-3,7-dihydro-1H-purine-2,6-dione; 7-[[5-(3,4-dichlorophenyl)-1,3,4-oxadiazol-2-yl]methyl]-1,3-dimethyl-8-(4-methylpiperidin-1-yl)-3,7-dihydro-1H-purine-2,6-dione; 7-[[5-(3,4-dichlorophenyl)-1,3,4-oxadiazol-2-yl]methyl]-1,3-dimethyl-8-(methylamino)-3,7-dihydro-1H-purine-2,6-dione; 7-[[5-(3,4-dichlorophenyl)-1,3,4-oxadiazol-2-yl]methyl]-1,3-dimethyl-8-(morpholin-4-yl)-3,7-dihydro-1H-purine-2,6-dione; 7-[[5-(3,4-dichlorophenyl)-1,3,4-oxadiazol-2-yl]methyl]-1,3-dimethyl-8-(piperazin-1-yl)-3,7-dihydro-1H-purine-2,6-dione (lead compound, blocks progestin-dependent, PAR-derived nuclear ATP synthesis and subsequent chromatin remodeling, gene regulation and proliferation in breast cancer cells. Inhibitor-enzyme complex structure analysis, overview. TH5427 has no effect on NUDT9-mediated hydrolysis of ADPR, indicating discrimination amongst ADP-ribose hydrolases); 7-[[5-(3,4-dichlorophenyl)-1,3,4-oxadiazol-2-yl]methyl]-1,3-dimethyl-8-(piperidin-1-yl)-3,7-dihydro-1H-purine-2,6-dione; 7-[[5-(3,4-dichlorophenyl)-1,3,4-oxadiazol-2-yl]methyl]-1,3-dimethyl-8-(propan-2-yl)-3,7-dihydro-1H-purine-2,6-dione; 7-[[5-(3,4-dichlorophenyl)-1,3,4-oxadiazol-2-yl]methyl]-1,3-dimethyl-8-propyl-3,7-dihydro-1H-purine-2,6-dione; 7-[[5-(3,4-dichlorophenyl)-1,3,4-oxadiazol-2-yl]methyl]-8-(4-ethylpiperazin-1-yl)-1,3-dimethyl-3,7-dihydro-1H-purine-2,6-dione; 7-[[5-(3,4-dichlorophenyl)-1,3,4-oxadiazol-2-yl]methyl]-8-(4-hexylpiperazin-1-yl)-1,3-dimethyl-3,7-dihydro-1H-purine-2,6-dione; 7-[[5-(3,4-dichlorophenyl)-1,3,4-oxadiazol-2-yl]methyl]-8-(diethylamino)-1,3-dimethyl-3,7-dihydro-1H-purine-2,6-dione; 7-[[5-(3,4-dichlorophenyl)-1,3,4-oxadiazol-2-yl]methyl]-8-(dimethylamino)-1,3-dimethyl-3,7-dihydro-1H-purine-2,6-dione; 7-[[5-(3,4-dichlorophenyl)-1,3,4-oxadiazol-2-yl]methyl]-8-(ethylsulfanyl)-1,3-dimethyl-3,7-dihydro-1H-purine-2,6-dione; 7-[[5-(3,4-dichlorophenyl)-1,3,4-oxadiazol-2-yl]methyl]-8-methoxy-1,3-dimethyl-3,7-dihydro-1H-purine-2,6-dione; 7-[[5-(3,4-dichlorophenyl)-1,3,4-oxadiazol-2-yl]methyl]-8-[(2-hydroxyethyl)amino]-1,3-dimethyl-3,7-dihydro-1H-purine-2,6-dione; 7-[[5-(3,4-dichlorophenyl)-1,3,4-oxadiazol-2-yl]methyl]-8-[4-(2-hydroxyethyl)piperidin-1-yl]-1,3-dimethyl-3,7-dihydro-1H-purine-2,6-dione; 7-[[5-(3,4-dichlorophenyl)-1,3,4-oxadiazol-2-yl]methyl]-8-[di(prop-2-en-1-yl)amino]-1,3-dimethyl-3,7-dihydro-1H-purine-2,6-dione; 8-(4-butylpiperazin-1-yl)-7-[[5-(3,4-dichlorophenyl)-1,3,4-oxadiazol-2-yl]methyl]-1,3-dimethyl-3,7-dihydro-1H-purine-2,6-dione; 8-(azepan-1-yl)-7-[[5-(3,4-dichlorophenyl)-1,3,4-oxadiazol-2-yl]methyl]-1,3-dimethyl-3,7-dihydro-1H-purine-2,6-dione; 8-(cyclohexylsulfanyl)-7-[[5-(3,4-dichlorophenyl)-1,3,4-oxadiazol-2-yl]methyl]-1,3-dimethyl-3,7-dihydro-1H-purine-2,6-dione; 8-benzyl-7-[[5-(3,4-dichlorophenyl)-1,3,4-oxadiazol-2-yl]methyl]-1,3-dimethyl-3,7-dihydro-1H-purine-2,6-dione; 8-bromo-7-[[5-(3,4-dichlorophenyl)-1,3,4-oxadiazol-2-yl]methyl]-1,3-dimethyl-3,7-dihydro-1H-purine-2,6-dione; 8-chloro-7-[[5-(3,4-dichlorophenyl)-1,3,4-oxadiazol-2-yl]methyl]-1,3-dimethyl-3,7-dihydro-1H-purine-2,6-dione; small molecule screening, and identification of potent NUDT5 inhibitors, which are optimized to promote maximal NUDT5 cellular target engagement by CETSA. Inhibitors chelerythrine (a PKC inhibitor), LY294002 (a PI3K inhibitor), as well as 4-coumaric acid and flavone have no direct inhibitory effect on NUDT5 activity in the enzyme-coupled malachite green assay; tert-butyl 4-(7-[[5-(3,4-dichlorophenyl)-1,3,4-oxadiazol-2-yl]methyl]-1,3-dimethyl-2,6-dioxo-2,3,6,7-tetrahydro-1H-purin-8-yl)piperazine-1-carboxylate
IC50: 0.000029 mM for 7-[[5-(3,4-dichlorophenyl)-1,3,4-oxadiazol-2-yl]methyl]-1,3-dimethyl-8-(piperazin-1-yl)-3,7-dihydro-1H-purine-2,6-dione (pH 7.5, 22°C); 0.000039 mM for 7-[[5-(3,4-dichlorophenyl)-1,3,4-oxadiazol-2-yl]methyl]-8-(4-ethylpiperazin-1-yl)-1,3-dimethyl-3,7-dihydro-1H-purine-2,6-dione (pH 7.5, 22°C); 0.000054 mM for 8-(4-butylpiperazin-1-yl)-7-[[5-(3,4-dichlorophenyl)-1,3,4-oxadiazol-2-yl]methyl]-1,3-dimethyl-3,7-dihydro-1H-purine-2,6-dione (pH 7.5, 22°C)
Function: malfunction (enzyme inhibition by inhibitor TH5427 blocks progestin-dependent, PAR-derived nuclear ATP synthesis and subsequent chromatin remodeling, gene regulation and proliferation in breast cancer cells. Following depletion with NUDT5 siRNAs prior to cell lysis, ADPR hydrolysis is markedly attenuated compared to non-targeting siRNA controls. This can be rescued by the addition of recombinant NUDT5 protein. siRNA-mediated knockdown of NUDT5 alone does not appreciably induce DNA damage signaling in U2-OS cells, as measured by multiple DNA damage markers); metabolism (involvement of NUDT5 in ADP-ribose metabolism, overview); physiological function (enzyme NUDT5 is implicated in ADP-ribose and 8-oxo-guanine metabolism and is a rheostat of hormone-dependent gene regulation and proliferation in breast cancer cells. NUDT5 catalyzes the breakdown of ADPR to ribose-5-phosphate (R5P) and adenosine 5'-monophosphate (AMP), which permits recovery of NAD+ pools after DNA damage and poly(ADPR) polymerase (PARP) activation. In addition, NUDT5 is responsible for the production of PAR-mediated nuclear ATP and, thus, subsequent ATP-dependent chromatin remodeling and gene regulation following progestin or estrogen stimulation in breast cancer cells. NUDT5 activity is critical to elicit nuclear ATP production following hormone stimulation)
Source tissue: breast cancer cell; HeLa cell; HL-60 cell; T-47D cell; U2-OS cell
Variants: siRNA-mediated knockdown of NUDT5. Following depletion with NUDT5 siRNAs prior to cell lysis, ADPR hydrolysis is markedly attenuated compared to non-targeting siRNA controls. This can be rescued by the addition of recombinant NUDT5 protein
pH optimum: 7.5 (assay at)
Temperature optimum: 22 °C (assay at)
Crystal structure: purified recombinant enzyme NUDT5 in complex with inhibitors TH1713 and TH5427, X-ray diffraction structure determination and analysis at 2.2-2.6 A resolution
Cloning: recombinant expression of N-terminally His6-tagged NUDT5 in Escherichia coli strain BL21(DE3)
Purification: recombinant N-terminally His6-tagged NUDT5 from Escherichia coli strain BL21(DE3) by nickel affinity chromatography

Wright, R.; Fernandez-Fuentes, N.; Oliva, B.; Beato, M. Insight into the machinery that oils chromatin dynamics (2016), Nucleus, 7, 532-539 .
Organisms: Homo sapiens
Natural substrates and products: ATP + D-ribose 5-phosphate <=> diphosphate + ADP-D-ribose; diphosphate + ADP-D-ribose <=> ATP + D-ribose 5-phosphate; enzyme NUDIX5 catalyzes not only the formation of AMP but also the synthesis of ATP within the cell nucleus
Metals and ions: Mg2+ (required)
Function: metabolism (chromatin remodelling measured by histones H1 and H2A displacement at later stages after PAR accumulation and degradation, is dependent on PARP1, PARG, and NUDIX5); NUDIX5 homodimer exists in equilibrium between the dominant ADPR hydrolysing conformation and a minor ATP synthesising conformation, in which the relative orientation of the monomer flips yielding more open active sites that can accommodate the presence of diphosphate required for ATP synthesis; physiological function (in response to hormones, i.e. synthetic promegestone (R5020 or 17alpha,21-dimethyl-19-norpregna-4,9-diene-3,20-dione), a nuclear ATP synthesis mechanism is activated that utilizes ADP-ribose and diphosphate as substrates. Enzyme NUDIX5 utilizes an increase in ADP-D-ribose and diphosphate to generate ATP. ATP produced in the nucleus is used for stable displacement of H1 and H2A/H2B opening the chromatin for access of transcriptional regulators leading to gene activation/repression and ultimately to cell proliferation. NUDIX5 interacts with both poly-ADP-ribose glycohydrolase (PARG) and poly-ADP-ribose (PAR) by co-immunoprecipitation following hormone treatment)
Localisation: nucleus
Source tissue: breast cancer cell; T-47D cell
Post-translational modification: phosphoprotein (phosphorylation of T45 is predicted to prevent the flipping of NUDIX5 monomers, hindering the formation of the hexamer. Thus, dephosphorylation of NUDIX5 may trigger the switch to a conformational change that activates the energy generating molecular machine)
Subunits: oligomer (phosphorylation of T45 is predicted to prevent the flipping of NUDIX5 monomers, hindering the formation of the hexamer. Thus, dephosphorylation of NUDIX5 may trigger the switch to a conformational change that activates the energy generating molecular machine. NUDIX5 homodimer exists in equilibrium between the dominant ADPR hydrolysing conformation and a minor ATP synthesising conformation, in which the relative orientation of the monomer flips yielding more open active sites that can accommodate the presence of PPi required for ATP synthesis)
Crystal structure: analysis of a crystal structure of human NUDIX5/NUDT5 homodimer bound with one ADPR on each of the 2 active sites

Enzyme: EC 2.7.7.96: ADP-D-ribose pyrophosphorylase.
Yu 2007, Names used: ADP-ribose pyrophosphatase; ADPRase; NUDT5
Wright 2016a, Names used: NUDIX5
Page 2018, Protein: NUDT5 (Q9UKK9)
Page 2018, Names used: NUDIX5; NUDT5
Wright 2016b, Protein: NUDT5 (Q9UKK9)
Wright 2016b, Names used: NUDIX5; NUDT5